Pathway figure: A Concise Atlas of Thyroid Cancer Next-Generation Sequencing Panel ThyroSeq v.2.
Paper: A Concise Atlas of Thyroid Cancer Next-Generation Sequencing Panel ThyroSeq v.2. Jorge Alsina, et al. Mol Imaging Radionucl Ther. 2017 Feb;26(Suppl 1):102-117. PMC5283709, F1

Caption: . MAPK/ERK pathway *This pathway begins with a mitogenic stimulus binding to a receptor tyrosine kinase, activating it. This triggers a cascade of protein activation, beginning with RAS and culminating with ERK. Once ERK is phosphorylated, it enters the nucleus and influences transcription, increasing expression of tumor-promoting genes and decreasing expression of tumor-suppressing genes. MAPK signaling can also be stimulated by genetic alterations in proteins RET and NTRK.
